One subsystem of iECO26_1355, a genome-scale metabolic model of Escherichia coli O26:H11 str. 11368: 4 reactions and 4 genes.

- 2 Glyoxylate + H+ => 2-Hydroxy-3-oxopropanoate + CO2 in the cytosol. Glyoxalate carboligase (EC 4.1.1.47), encoded by gcl.
- ATP + (R)-Glycerate => 3-Phospho-D-glycerate + ADP + H+ in the cytosol. Glycerate kinase (EC 2.7.1.31), encoded by glxK.
- Glyoxylate + H+ + NADH => Glycolate + NAD+ in the cytosol. Glycolate dehydrogenase (NAD) (EC 1.1.1.79, 1.1.1.26, 1.1.1.29), encoded by tiaE or ycdW.
- Glyoxylate + H+ + NADPH => Glycolate + NADP+ in the cytosol. Glycolate dehydrogenase (NADP) (EC 1.1.1.79), encoded by ycdW or tiaE.

Subsystem: Glyoxylate Metabolism